Pathway figure: Natural Metabolites as Modulators of Sensing and Signaling Mechanisms: Unlocking Anti-Ovarian Cancer Potential
Paper: Natural Metabolites as Modulators of Sensing and Signaling Mechanisms: Unlocking Anti-Ovarian Cancer Potential. Megha Verma, et al. Biomedicines. 2025 Aug;13(8). PMC12383476, F7
Candidate Homo sapiens genes, from OCR of the figure and alias matching: BID, PLAU, PRAP1, MMP2, STAT3, MCL1, BCL2

Caption: Schematic representation in targeting different signaling pathways using quercetin as a novel therapeutic strategy in the treatment of ovarian cancer
